Organism: Homo sapiens

Regulation collected from pathway and interaction resources:
- KLHL12 (Kelch-like protein 12) activates [this complex] [SIGNOR; PMID 22358839, 32433973]
- KLHL15 (Kelch-like protein 15) activates [this complex] [SIGNOR; PMID 23135275, 27561354]
- KLHL25 (Kelch-like protein 25) activates [this complex] [SIGNOR; PMID 22578813, 27664236]
- KLHL3 (Kelch-like protein 3) activates [this complex] [SIGNOR; PMID 23387299, 23453970]
- KLHL9 (Kelch-like protein 9) activates [this complex] [SIGNOR; PMID 17543862, 25303533]
- SPOP (Speckle-type POZ protein) activates [this complex] [SIGNOR; PMID 15897469, 28448495]
- FBXL2 (F-box/LRR-repeat protein 2) activates [this complex] [SIGNOR; PMID 23604317]
- KCTD10 (BTB/POZ domain-containing adapter for CUL3-mediated RhoA degradation protein 3) activates [this complex] [SIGNOR; PMID 30404837]
- KCTD17 (BTB/POZ domain-containing protein KCTD17) activates [this complex] [SIGNOR; PMID 25270598]
- KEAP1 (Kelch-like ECH-associated protein 1) activates [this complex] [SIGNOR; PMID 17046835]
- KLHL13 (Kelch-like protein 13) activates [this complex] [SIGNOR; PMID 17543862]
- KLHL17 (Kelch-like protein 17) activates [this complex] [SIGNOR; PMID 17062563]
- KLHL18 (Kelch-like protein 18) activates [this complex] [SIGNOR; PMID 23213400]
- KLHL2 (Kelch-like protein 2) activates [this complex] [SIGNOR; PMID 23838290]
- KLHL20 (Kelch-like protein 20) activates [this complex] [SIGNOR; PMID 26687681]
- KLHL21 (Kelch-like protein 21) activates [this complex] [SIGNOR; PMID 27641145]
- KLHL22 (Kelch-like protein 22) activates [this complex] [SIGNOR; PMID 23455478]
- KLHL7 (Kelch-like protein 7) activates [this complex] [SIGNOR; PMID 29032201]
- KLHL8 (Kelch-like protein 8) activates [this complex] [SIGNOR; PMID 19158078]
- RHOBTB1 (Rho-related BTB domain-containing protein 1) activates [this complex] [SIGNOR; PMID 30896450]
- RHOBTB3 (Rho-related BTB domain-containing protein 3) activates [this complex] [SIGNOR; PMID 24145166]
- SKP1 (S-phase kinase-associated protein 1) activates [this complex] [SIGNOR; PMID 16547521]

Intercellular roles and location: intracellular

Target: CUL3+RBX1+SKP1
Identifier: complex of P62877_P63208_Q13618